Relations of Homo sapiens LINC01018 in Comparative Toxicogenomics Database, through Pathway Commons

LINC01018 is affected by Aflatoxin B2 alpha [PMID 30157460]; N,N-diethyl-m-toluamide [PMID 28991164]; aflatoxin B1 [PMID 27153756]; benzo[a]pyrene [PMID 27901495]; crocidolite asbestos [PMID 29523930]; entinostat [PMID 27188386]; fipronil [PMID 28991164]; perfluorooctane-1-sulfonic acid [PMID 27153767]; propofol [PMID 35238236]; valproic acid [PMID 29154799].